MNXR205497: reaction in the MetaNetX namespace

Reaction: NADH (MNXM10) + 3-oxo-(13Z)-eicosenoyl-CoA (MNXM1101933) + 5 H(+) (MNXM1) = (13Z)-3-Hydroxyicos-13-enoyl-CoA (MNXM1554443) + NAD(+) (MNXM8)
Mass and charge balanced.
Compounds:
- NADH (MNXM10; chebi:57945), C21H27N7O14P2, charge -2, SMILES NC(=O)C1=CN([C@@H]2O[C@H](COP(=O)([O-])OP(=O)([O-])OC[C@H]3O[C@@H](N4C=NC5=C4N=CN=C5N)[C@H](O)[C@@H]3O)[C@@H](O)[C@H]2O)C=CC1
- 3-oxo-(13Z)-eicosenoyl-CoA (MNXM1101933; chebi:76559), C41H66N7O18P3S, charge -4, SMILES CCCCCC/C=C\CCCCCCCCCC(=O)CC(=O)SCCNC(=O)CCNC(=O)[C@H](O)C(C)(C)COP(=O)([O-])OP(=O)([O-])OC[C@H]1O[C@@H](N2C=NC3=C2N=CN=C3N)[C@H](O)[C@@H]1OP(=O)([O-])[O-]
- H(+) (MNXM1; mnx:PROTON), H, charge 1, SMILES [H+]
- (13Z)-3-Hydroxyicos-13-enoyl-CoA (MNXM1554443; hmdb:HMDB0301348), C41H72N7O18P3S, charge 0, SMILES CCCCCCC=CCCCCCCCCCC(O)CC(=O)SCCNC(=O)CCNC(=O)C(O)C(C)(C)COP(=O)(O)OP(=O)(O)OCC1OC(N2C=NC3=C(N)N=CN=C32)C(O)C1OP(=O)(O)O
- NAD(+) (MNXM8; chebi:57540), C21H26N7O14P2, charge -1, SMILES NC(=O)C1=CC=C[N+]([C@@H]2O[C@H](COP(=O)([O-])OP(=O)([O-])OC[C@H]3O[C@@H](N4C=NC5=C4N=CN=C5N)[C@H](O)[C@@H]3O)[C@@H](O)[C@H]2O)=C1

The same reaction in each source database:
- VMH HMR_3242: Nicotinamide adenine dinucleotide + 3(S)-Hydroxy-13-Cis-Eicosenoyl Coenzyme A => h + Nicotinamide adenine dinucleotide - reduced + 3-Oxo-13-Cis-Eicosenoyl Coenzyme A
- VMH HMR_3358: Nicotinamide adenine dinucleotide + 3(S)-Hydroxy-13-Cis-Eicosenoyl Coenzyme A => h + Nicotinamide adenine dinucleotide - reduced + 3-Oxo-13-Cis-Eicosenoyl Coenzyme A
